Text mining of the figure suggests these Homo sapiens genes: NAGS, CPS1, PC, ASL
Text mining of the figure suggests these Mus musculus genes: Nags, pc, Asl

Caption: N-carbamylglutamate-induced changes in the metabolic pathway, upregulated, downegulated; PC, phosphorylcholine; NAGS, N-acetylglutamate; CPS-1, carbamoylphosphate synthetase-1; ASS, argininosuccinate synthase; ASL, argininosuccinate lyase; OCT, ornithine carbamonyltransferase.
Paper: Urinary Metabolomic Approach Provides New Insights into Distinct Metabolic Profiles of Glutamine and N-Carbamylglutamate Supplementation in Rats. Guangmang Liu, et al. Nutrients. 2016 Aug;8(8):478. PMC4997391, F4
Pathway figure: Urinary Metabolomic Approach Provides New Insights into Distinct Metabolic Profiles of Glutamine and N-Carbamylglutamate Supplementation in Rats
